MNXR165467: quinol--cytochrome-c reductase

Reaction: 2 Fe(II)-[cytochrome c] (MNXM1090057) [side 1] + a quinone (MNXM740099) [side 2] = 2 Fe(III)-[cytochrome c] (MNXM1090881) [side 1] + a quinol (MNXM56807) [side 2]
Not balanced or not checked. Transport between compartments.
Compounds:
- Fe(II)-[cytochrome c] (MNXM1090057; rheaG:10350)
- a quinone (MNXM740099; chebi:132124), C6O2*4, charge 0, SMILES [*]C1=C([*])C(=O)C([*])=C([*])C1=O
- Fe(III)-[cytochrome c] (MNXM1090881; rheaG:14399)
- a quinol (MNXM56807; chebi:24646), C6H2O2*4, charge 0, SMILES [*]C1=C([*])C(O)=C([*])C([*])=C1O
EC numbers: 7.1.1.8 (quinol--cytochrome-c reductase)

The same reaction in each source database:
- Rhea 11484: a quinol + 2 Fe(III)-[cytochrome c](out) = a quinone + 2 Fe(II)-[cytochrome c](out) + 2 H(+)(out)
